MNXR196314: N-acetylgalactosaminyl-alpha1,3-N,N'-diacetylbacillosaminyl-alpha1-diphospho-undecaprenol synthase

Reaction: UDP-N-acetyl-alpha-D-galactosamine (MNXM1100890) + N,N'-diacetyl-alpha-D-bacillosaminyl-tri-trans,hepta-cis-undecaprenyl diphosphate (MNXM1372583) = UDP (MNXM1102128) + N-acetyl-alpha-D-galactosaminyl-(1->3)-N,N'-diacetyl-alpha-D-bacillosaminyl-tri-trans,hepta-cis-undecaprenyl diphosphate (MNXM1372585) + H(+) (MNXM1)
Mass and charge balanced.
Compounds:
- UDP-N-acetyl-alpha-D-galactosamine (MNXM1100890; chebi:67138), C17H25N3O17P2, charge -2, SMILES CC(=O)N[C@H]1[C@@H](OP(=O)([O-])OP(=O)([O-])OC[C@H]2O[C@@H](N3C=CC(=O)NC3=O)[C@H](O)[C@@H]2O)O[C@H](CO)[C@H](O)[C@@H]1O
- N,N'-diacetyl-alpha-D-bacillosaminyl-tri-trans,hepta-cis-undecaprenyl diphosphate (MNXM1372583; chebi:68672), C65H106N2O11P2, charge -2, SMILES CC(=O)N[C@H]1[C@@H](OP(=O)([O-])OP(=O)([O-])OC/C=C(/C)CC/C=C(/C)CC/C=C(/C)CC/C=C(/C)CC/C=C(/C)CC/C=C(/C)CC/C=C(/C)CC/C=C(\C)CC/C=C(\C)CC/C=C(\C)CCC=C(C)C)O[C@H](C)[C@@H](NC(C)=O)[C@@H]1O
- UDP (MNXM1102128; chebi:58223), C9H11N2O12P2, charge -3, SMILES O=C1C=CN([C@@H]2O[C@H](COP(=O)([O-])OP(=O)([O-])[O-])[C@@H](O)[C@H]2O)C(=O)N1
- N-acetyl-alpha-D-galactosaminyl-(1->3)-N,N'-diacetyl-alpha-D-bacillosaminyl-tri-trans,hepta-cis-undecaprenyl diphosphate (MNXM1372585; chebi:68652), C73H119N3O16P2, charge -2, SMILES CC(=O)N[C@H]1[C@@H](O[C@@H]2[C@@H](NC(C)=O)[C@@H](OP(=O)([O-])OP(=O)([O-])OC/C=C(/C)CC/C=C(/C)CC/C=C(/C)CC/C=C(/C)CC/C=C(/C)CC/C=C(/C)CC/C=C(/C)CC/C=C(\C)CC/C=C(\C)CC/C=C(\C)CCC=C(C)C)O[C@H](C)[C@H]2NC(C)=O)O[C@H](CO)[C@H](O)[C@@H]1O
- H(+) (MNXM1; mnx:PROTON), H, charge 1, SMILES [H+]
EC numbers: 2.4.1.-; 2.4.1.290 (N,N'-diacetylbacillosaminyl-diphospho-undecaprenol alpha-1,3-N-acetylgalactosaminyltransferase)

The same reaction in each source database:
- MetaCyc RXN-13274: UDP-N-acetyl-alpha-D-galactosamine + N,N'-diacetyl-alpha-D-bacillosaminyl-diphospho-tri-trans,hepta-cis-undecaprenol => N-acetyl-D-galactosaminyl-alpha-(1->3)-N,N'-diacetyl-alpha-D-bacillosaminyl-diphospho-tri-trans,hepta-cis-undecaprenol + UDP + H+
- Rhea 34511: N,N'-diacetyl-alpha-D-bacillosaminyl-tri-trans,hepta-cis-undecaprenyl diphosphate + UDP-N-acetyl-alpha-D-galactosamine = N-acetyl-alpha-D-galactosaminyl-(1->3)-N,N'-diacetyl-alpha-D-bacillosaminyl-tri-trans,hepta-cis-undecaprenyl diphosphate + UDP + H(+)
- ModelSEED rxn23524 (N-acetylgalactosaminyl-alpha1,3-N,N'-diacetylbacillosaminyl-alpha1-diphospho-undecaprenol synthase; RXN-13274.c; UDP-N-acetyl-alpha-D-galactosamine:N,N'-diacetyl-alpha-D-bacillosaminyl-diphospho-tritrans,heptacis-undecaprenol 3-alpha-N-acetyl-D-galactosaminyltransferase): UDP-N-acetyl-D-galactosamine + N,N'-diacetylbacillosaminyl-alpha1-diphospho-di-trans,octa-cis-undecaprenol = UDP + N-acetylgalactosaminyl-alpha1,3-N,N'-diacetylbacillosaminyl-alpha1-diphospho-di-trans,octa-cis-undecaprenol
- ModelSEED rxn44469: N,N'-diacetylbacillosaminyl-alpha1-diphospho-di-trans,octa-cis-undecaprenol + UDP-GalNAc = UDP + N-acetylgalactosaminyl-alpha1,3-N,N'-diacetylbacillosaminyl-alpha1-diphospho-di-trans,octa-cis-undecaprenol
